A lipid-related gene of Homo sapiens (LIPID MAPS Proteome Database).

Summary: This gene encodes the beta-subunit of the enzyme Rab geranylgeranyl-transferase (RabGGTase), which belongs to the protein prenyltransferase family. RabGGTase catalyzes the post-translational addition of geranylgeranyl groups to C-terminal cysteine residues of Rab GTPases. Three small nucleolar RNA genes are present in the intronic regions of this gene. Alternately spliced transcript variants have been observed for this gene. A pseudogene associated with this gene is located on chromosome 3. [provided by RefSeq, Jan 2013]
GO function: Rab geranylgeranyltransferase activity (IEA)
GO process: protein geranylgeranylation (IEA)
Domains: Geranylgeranyl transferase type-2 subunit beta; Prenyltransferase/squalene oxidase; Terpenoid cyclases/protein prenyltransferase alpha-alpha toroid

The entry described above is RABGGTB, Rab geranylgeranyltransferase, beta subunit (Homo sapiens).